Equation: dIDP + H2O = dIMP + phosphate + H(+)
Left side:
- dIDP [2'-deoxyinosine 5'-diphosphate(3−)]: CHEBI:62286; formula C10H11N4O10P2, charge -3; SMILES O=c1[nH]cnc2c1ncn2[C@H]1C[C@H](O)[C@@H](COP(=O)([O-])OP(=O)([O-])[O-])O1
- H2O [water]: CHEBI:15377; formula H2O, charge 0; SMILES O
Right side:
- dIMP [2'-deoxyinosine 5'-phosphate(2−)]: CHEBI:61194; formula C10H11N4O7P, charge -2; SMILES O=c1[nH]cnc2c1ncn2[C@H]1C[C@H](O)[C@@H](COP(=O)([O-])[O-])O1
- phosphate [hydrogenphosphate]: CHEBI:43474; formula HO4P, charge -2; SMILES O=P([O-])([O-])O
- H(+) [hydron]: CHEBI:15378; formula H, charge 1; SMILES [H+]
Reaction SMILES (left to right): O=C1NC=NC2=C1N=CN2[C@H]1C[C@H](O)[C@@H](COP(=O)([O-])OP(=O)([O-])[O-])O1.[H]O[H]>>O=C1NC=NC2=C1N=CN2[C@H]1C[C@H](O)[C@@H](COP(=O)([O-])[O-])O1.O=P([O-])([O-])O.[H+]
Status: approved, chemically balanced.

Enzymes curated in Swiss-Prot (6 proteins, 6 organisms):
- Homo sapiens (Human): NUDT16 (Q96DE0; physiological direction left-to-right; experimental; PMID:20385596, PMID:26121039)
- Mus musculus (Mouse): Nudt16 (Q6P3D0; physiological direction left-to-right; experimental; PMID:20385596)
- Bos taurus (Bovine): NUDT16 (A1A4Q9; physiological direction left-to-right; by similarity)
- Homalodisca vitripennis (Glassy-winged sharpshooter) (Homalodisca coagulata): NUDT16 (P0DKY8; physiological direction left-to-right; by similarity)
- Ovis aries (Sheep): NUDT16 (Q2V8X7; physiological direction left-to-right; by similarity)
- Xenopus laevis (African clawed frog): nudt16 (Q6TEC1; physiological direction left-to-right; by similarity)

Literature: PMID:26121039, PMID:20385596, PMID:18820299

Enzyme classification: EC 3.6.1.64, inosine diphosphate phosphatase
Gene Ontology function: GO:0097383 dIDP phosphatase activity
Cross-references: Reactome R-HSA-2509793.7; MetaCyc RXN-14004; KEGG R10235
Rhea entry RHEA:35211.
